MYH6 (myosin, heavy chain 6, cardiac muscle, alpha)
Signalling relations curated in SPIKE. Organism: Homo sapiens.

- Member of: MHC (family)
- Interacts with: SMYD2 (Y2H) [PMID 17145710, 17353931]